FKBP-type peptidyl-prolyl cis-trans isomerase SlyD
KEGG ortholog K03775
Symbol: slyD
EC: 5.2.1.8

## Functional classification
* KEGG Orthology (KO) > Brite Hierarchies > Protein families: genetic information processing > Chaperones and folding catalysts
* Enzymes > 5. Isomerases > 5.2  cis-trans-Isomerases > 5.2.1  cis-trans Isomerases (only sub-subclass identified to date) > 5.2.1.8  peptidylprolyl isomerase
* Chaperones and folding catalysts > Protein folding catalysts > Peptidyl prolyl isomerase > FKBP

## Genes in model organisms
* Escherichia coli K-12 MG1655: slyD
* Pseudomonas aeruginosa PAO1: slyD

## Cross-references
* COG: COG1047
* GO: 0003755

## References
* Scholz C et al. SlyD proteins from different species exhibit high prolyl isomerase and chaperone activities. Biochemistry 45:20-33 (2006) doi:10.1021/bi051922n
* Furutani M et al. Biochemical and genetic characterization of an FK506-sensitive peptidyl prolyl cis-trans isomerase from a thermophilic archaeon, Methanococcus  thermolithotrophicus. J Bacteriol 180:388-94 (1998) PMID:9440528
